Controlling pluripotency using small molecule inhibitors and growth factors
FGF Signaling Pathway: A Key Regulator of Stem Cell Pluripotency. Majid Mossahebi-Mohammadi, et al. Front Cell Dev Biol. 2020;8:79. PMC7040165, FIGURE 2

Controlling pluripotency using small molecule inhibitors and growth factors. Primed and Naïve pluripotent stem cells cultured in various conditions in the presence of small molecule inhibitors and multiple growth factors to govern the self-renewal, pluripotency, and conversion of primed to naïve pluripotent stem cells. (A) All the inhibitors indicated by “i.” Red blunt-headed arrow demonstrates the inhibition of differentiation and expression of lineage-committed markers such as Nestin, FGF5, Sox17, Lefty, T-Brachyury, and Lefty2. (B) Pluripotent characteristics of PSCs controlled by multiple growth factors. Key growth factors contributing to maintainance of pluripotency of PSCs are summarized.

Text mining of the figure suggests these Homo sapiens genes: LEFTY2, SOX2, KLF4, SOX17, NANOG, FGF2, BMP4, LIF
